MNXR197155: reaction in the MetaNetX namespace

Reaction: sucrose + 6-kestotriose = 6,6-kestotetraose + D-glucose
Mass and charge balanced.
Compounds:
- sucrose (MNXM1104180; chebi:17992), C12H22O11, charge 0, SMILES OC[C@H]1O[C@@](CO)(O[C@H]2O[C@H](CO)[C@@H](O)[C@H](O)[C@H]2O)[C@@H](O)[C@@H]1O
- 6-kestotriose (MNXM733775; chebi:64833), C18H32O16, charge 0, SMILES OC[C@H]1O[C@@](CO)(OC[C@H]2O[C@@](CO)(O[C@H]3O[C@H](CO)[C@@H](O)[C@H](O)[C@H]3O)[C@@H](O)[C@@H]2O)[C@@H](O)[C@@H]1O
- 6,6-kestotetraose (MNXM1363484; seedM:cpd25730), C24H42O21, charge 0, SMILES OC[C@@H]1O[C@H](O[C@]2(CO)O[C@H](CO[C@]3(CO)O[C@H](CO[C@]4(CO)O[C@H](CO)[C@@H](O)[C@@H]4O)[C@@H](O)[C@@H]3O)[C@@H](O)[C@@H]2O)[C@H](O)[C@@H](O)[C@@H]1O
- D-glucose (MNXM1364061; chebi:4167), C6H12O6, charge 0, SMILES OC[C@H]1OC(O)[C@H](O)[C@@H](O)[C@@H]1O

The same reaction in each source database:
- ModelSEED rxn47054: Sucrose + Levan n = D-Glucose + 6,6-kestotetraose
